probable transcriptional regulator (PA1490)

Organism: Pseudomonas aeruginosa PAO1
Location: Cytoplasmic
General function: regulation of transcription, DNA-templated
Specific function: sequence-specific DNA binding transcription factor activity

Gene Ontology
Component: intracellular
Function: sequence-specific DNA binding transcription factor activity
Process: regulation of transcription, DNA-templated